Reaction class: N1a-N1b:*-O1b:C1z-C1z
KEGG reaction class RC03229 (atom-type changes at the reaction centre, the different atoms and the matched atoms)

Substrate-product pairs
  dTDP-beta-L-evernosamine / dTDP-N-hydroxy-beta-L-evernosamine

Reactions
  dTDP-beta-L-evernosamine + NADPH + H+ + Oxygen <=> dTDP-N-hydroxy-beta-L-evernosamine + NADP+ + H2O (R10662)
